# tinodasertib
Type: synthetic organic

Targets:
MAPK interacting serine/threonine kinase 1 [MKNK1] (inhibitor, inhibition; pIC50 7.2; human; PMID 29683667)
MAPK interacting serine/threonine kinase 2 [MKNK2] (inhibitor, inhibition; pIC50 7.1; human; PMID 29683667)